EID2: pathway-derived functional interactions
Reactome functional interaction network. Organism: Homo sapiens.

EID2 is acted on by [expression control] CTCF, REST.